Curated chemical-gene interactions, Comparative Toxicogenomics Database
Organism: Homo sapiens

The compound results in decreased activity of protein:
- HSD11B1 (PMID 20486152)

Compound: 4-(2-adamantan-1-yl-2-oxoethoxymethyl)-N,N-dimethylbenzamide (MeSH C552826)
